Reactions and enzymes of one metabolic pathway (part 1 of 2)
1. ATP + pyruvate + HCO3- + H+ = ADP + phosphate + oxaloacetate
   enzyme: pyruvate carboxylase (EC 6.4.1.1) [Homo sapiens PC; Mus musculus Pc; Saccharomyces cerevisiae S288C PYC1, PYC2; Bacillus subtilis subsp. subtilis str. 168 pyc]
   note: intermediate (carboxybiotin-[enzyme]); natural substrates
   ids: KEGG R00344; MetaCyc PYRUVATE-CARBOXYLASE-RXN; SABIO-RK 105; BRENDA BR153
2. (R)-lactaldehyde + NAD+ = 2-oxopropanal + NADH + H+
   enzyme: methylglyoxal reductase (NADH) (EC 1.1.1.78) [Saccharomyces cerevisiae S288C ADH1]; glyoxylate reductase (NADP+) (EC 1.1.1.79) [Homo sapiens GRHPR; Mus musculus Grhpr; Saccharomyces cerevisiae S288C GOR1; Escherichia coli K-12 ghrA, ghrB; Arabidopsis thaliana GLYR1, GLYR2, HPR2, HPR3]
   note: natural substrates
   ids: KEGG R02527; MetaCyc D-LACTALDEHYDE-DEHYDROGENASE-RXN; BRENDA BR22616
3. a primary alcohol + NAD+ = an aldehyde + NADH + H+
   enzyme: alcohol dehydrogenase (EC 1.1.1.1) [Homo sapiens ADH1A, ADH1B, ADH1C, ADH6, ADH7, ADH5; Mus musculus Adh1, Adh7, Adh5; Saccharomyces cerevisiae S288C ADH1, ADH2, ADH3, ADH4, ADH5, SFA1; Escherichia coli K-12 yiaY, adhE, adhP, eutG, frmA; Arabidopsis thaliana ADH1, At1g22430, At1g22440, At1g32780, At1g64710, At4g22110, At5g24760, At5g42250, ADH2]; L-threonine 3-dehydrogenase (EC 1.1.1.103) [Mus musculus Tdh; Escherichia coli K-12 yiaY, tdh; Bacillus subtilis subsp. subtilis str. 168 tdh]; D-arabinitol 4-dehydrogenase (EC 1.1.1.11); L-iditol 2-dehydrogenase (EC 1.1.1.14) [Homo sapiens SORD; Mus musculus Sord; Bacillus subtilis subsp. subtilis str. 168 gutB]; mannitol-1-phosphate 5-dehydrogenase (EC 1.1.1.17) [Escherichia coli K-12 mtlD; Bacillus subtilis subsp. subtilis str. 168 mtlD]; carbonyl reductase (NADPH) (EC 1.1.1.184) [Homo sapiens CBR1, CBR3, DHRS4; Mus musculus Cbr1, Cbr2, Cbr3, Dhrs4]; long-chain-alcohol dehydrogenase (EC 1.1.1.192); alcohol dehydrogenase (NADP+) (EC 1.1.1.2) [Homo sapiens AKR1A1, AKR7A3; Mus musculus Akr1a1; Saccharomyces cerevisiae S288C ADH6, ADH7, YPR1; Escherichia coli K-12 ahr, dkgA, dkgB, gpr, yahK, yeaE, yqhD]; 1,3-propanediol dehydrogenase (EC 1.1.1.202); aldose reductase (EC 1.1.1.21) [Homo sapiens AKR1B1; Mus musculus Akr1b7, Akr1b8, Akr1b1; Saccharomyces cerevisiae S288C GRE3]; methanol dehydrogenase (EC 1.1.1.244); cyclohexanol dehydrogenase (EC 1.1.1.245); 3-methylbutanal reductase (EC 1.1.1.265) [Saccharomyces cerevisiae S288C GRE2]; S-(hydroxymethyl)glutathione dehydrogenase (EC 1.1.1.284) [Homo sapiens ADH5; Mus musculus Adh5; Saccharomyces cerevisiae S288C SFA1; Escherichia coli K-12 frmA; Arabidopsis thaliana ADH2]; S-(hydroxymethyl)mycothiol dehydrogenase (EC 1.1.1.306); (R,R)-butanediol dehydrogenase (EC 1.1.1.4) [Homo sapiens SORD; Saccharomyces cerevisiae S288C BDH1; Bacillus subtilis subsp. subtilis str. 168 bdhA]; D-xylose reductase (NADPH) (EC 1.1.1.431) [Saccharomyces cerevisiae S288C GRE3]; glycerol dehydrogenase (EC 1.1.1.6) [Escherichia coli K-12 gldA]; alcohol dehydrogenase [NAD(P)+] (EC 1.1.1.71) [Homo sapiens CBR1; Mus musculus Cbr1]; octanol dehydrogenase (EC 1.1.1.73); lactaldehyde reductase (EC 1.1.1.77) [Escherichia coli K-12 fucO]; methylglyoxal reductase (NADH) (EC 1.1.1.78) [Saccharomyces cerevisiae S288C ADH1]; isopropanol dehydrogenase (NADP+) (EC 1.1.1.80); (R)-specific secondary alcohol dehydrogenase (NADH) (EC 1.1.1.B4)
   note: general reaction   NADP+ (ec 1.1.1.71, see R00625); NADP+ (ec 1.1.1.71, see R00746); natural substrates
   ids: KEGG R00623,R00754,R07326; MetaCyc ALCOHOL-DEHYDROG-GENERIC-RXN,ALCOHOL-DEHYDROG-RXN,ALCOHOL-DEHYDROGENASE-NADP+-RXN_WOP; SABIO-RK 597; BRENDA BR29164,BS139564,BS405084
4. a primary alcohol + NADP+ = an aldehyde + NADPH + H+
   enzyme: alcohol dehydrogenase (EC 1.1.1.1) [Homo sapiens ADH1A, ADH1B, ADH1C, ADH6, ADH7, ADH5; Mus musculus Adh1, Adh7, Adh5; Saccharomyces cerevisiae S288C ADH1, ADH2, ADH3, ADH4, ADH5, SFA1; Escherichia coli K-12 yiaY, adhE, adhP, eutG, frmA; Arabidopsis thaliana ADH1, At1g22430, At1g22440, At1g32780, At1g64710, At4g22110, At5g24760, At5g42250, ADH2]; carbonyl reductase (NADPH) (EC 1.1.1.184) [Homo sapiens CBR1, CBR3, DHRS4; Mus musculus Cbr1, Cbr2, Cbr3, Dhrs4]; indole-3-acetaldehyde reductase (NADPH) (EC 1.1.1.191); cinnamyl-alcohol dehydrogenase (EC 1.1.1.195) [Arabidopsis thaliana CAD1, CAD2, CAD3, CAD4, CAD5, CAD6, CAD7, CAD8, CAD9]; alcohol dehydrogenase (NADP+) (EC 1.1.1.2) [Homo sapiens AKR1A1, AKR7A3; Mus musculus Akr1a1; Saccharomyces cerevisiae S288C ADH6, ADH7, YPR1; Escherichia coli K-12 ahr, dkgA, dkgB, gpr, yahK, yeaE, yqhD]; aldose reductase (EC 1.1.1.21) [Homo sapiens AKR1B1; Mus musculus Akr1b7, Akr1b8, Akr1b1; Saccharomyces cerevisiae S288C GRE3]; gluconate 2-dehydrogenase (EC 1.1.1.215) [Escherichia coli K-12 ghrB; Bacillus subtilis subsp. subtilis str. 168 yvcT]; 1,5-anhydro-D-fructose reductase (EC 1.1.1.263) [Homo sapiens AKR1E2; Mus musculus Akr1e2]; 3-methylbutanal reductase (EC 1.1.1.265) [Saccharomyces cerevisiae S288C GRE2]; methylglyoxal reductase (NADPH) (EC 1.1.1.283) [Saccharomyces cerevisiae S288C GRE2; Bacillus subtilis subsp. subtilis str. 168 yvgN]; (R,R)-butanediol dehydrogenase (EC 1.1.1.4) [Homo sapiens SORD; Saccharomyces cerevisiae S288C BDH1; Bacillus subtilis subsp. subtilis str. 168 bdhA]; 4-hydroxybutyrate dehydrogenase (EC 1.1.1.61) [Escherichia coli K-12 yihU]; alcohol dehydrogenase [NAD(P)+] (EC 1.1.1.71) [Homo sapiens CBR1; Mus musculus Cbr1]; glycerol dehydrogenase (NADP+) (EC 1.1.1.72); glyoxylate reductase (NADP+) (EC 1.1.1.79) [Homo sapiens GRHPR; Mus musculus Grhpr; Saccharomyces cerevisiae S288C GOR1; Escherichia coli K-12 ghrA, ghrB; Arabidopsis thaliana GLYR1, GLYR2, HPR2, HPR3]; isopropanol dehydrogenase (NADP+) (EC 1.1.1.80); aryl-alcohol dehydrogenase (NADP+) (EC 1.1.1.91); 3-hydroxybenzyl-alcohol dehydrogenase (EC 1.1.1.97)
   note: general reaction   NAD+ (ec 1.1.1.71, see R00623); NAD+ (ec 1.1.1.71, see R00754); natural substrates
   ids: KEGG R00625,R00746,R07328; MetaCyc ALCOHOL-DEHYDROGENASE-NADP+-RXN,ALCOHOL-DEHYDROGENASE-NADPORNOP+-RXN,RXN-12484; SABIO-RK 49; BRENDA BR29248,BS139551
5. (R)-lactate + acceptor = pyruvate + reduced acceptor
   enzyme: no enzyme assigned; D-lactate dehydrogenase (acceptor) (EC 1.1.99.6)
   note: natural substrates
   ids: KEGG R00297; MetaCyc D-2-HYDROXY-ACID-DEHYDROGENASE-RXN; SABIO-RK 791; BRENDA BR29379
6. acetaldehyde + acceptor + H2O = acetic acid + reduced acceptor
   enzyme: alkan-1-ol dehydrogenase (acceptor) (EC 1.1.99.20); aldehyde dehydrogenase (quinone) (EC 1.2.5.2); carboxylate reductase (EC 1.2.99.6) [Escherichia coli K-12 paoA, paoB, paoC]; aldehyde dehydrogenase (FAD-independent) (EC 1.2.99.7)
   note: natural substrates, generic
   ids: KEGG R00326; BRENDA BS257832
7. (S)-lactaldehyde + NAD+ + H2O = (S)-lactate + NADH + H+
   enzyme: lactaldehyde dehydrogenase (EC 1.2.1.22) [Escherichia coli K-12 aldA]; aldehyde dehydrogenase (NAD+) (EC 1.2.1.3) [Homo sapiens ALDH1A1, ALDH1B1, ALDH3A2, ALDH3B2, ALDH7A1, ALDH9A1, ALDH2; Mus musculus Aldh1a1, Aldh1a7, Aldh1b1, Aldh3a2, Aldh3b2, Aldh3b3, Aldh7a1, Aldh9a1, Aldh2; Saccharomyces cerevisiae S288C ALD2, ALD3, HFD1; Arabidopsis thaliana ALDH22A1, ALDH2B4, ALDH2B7, ALDH2C4, ALDH3F1, ALDH3H1, ALDH3I1, ALDH7B4; Bacillus subtilis subsp. subtilis str. 168 ywdH, aldX, dhaS, aldY]
   note: natural substrates
   ids: KEGG R01446; MetaCyc LACTALDDEHYDROG-RXN; SABIO-RK 164; BRENDA BR29393
8. (S)-lactaldehyde + NADP+ = 2-oxopropanal + NADPH + H+
   enzyme: 2-oxoaldehyde dehydrogenase (NADP+) (EC 1.2.1.49); glycerol 2-dehydrogenase (NADP+) (EC 1.1.1.156) [Saccharomyces cerevisiae S288C GCY1]; alcohol dehydrogenase (NADP+) (EC 1.1.1.2) [Homo sapiens AKR1A1, AKR7A3; Mus musculus Akr1a1; Saccharomyces cerevisiae S288C ADH6, ADH7, YPR1; Escherichia coli K-12 ahr, dkgA, dkgB, gpr, yahK, yeaE, yqhD]; aldose reductase (EC 1.1.1.21) [Homo sapiens AKR1B1; Mus musculus Akr1b7, Akr1b8, Akr1b1; Saccharomyces cerevisiae S288C GRE3]; methylglyoxal reductase (NADPH) (EC 1.1.1.283) [Saccharomyces cerevisiae S288C GRE2; Bacillus subtilis subsp. subtilis str. 168 yvgN]; alcohol dehydrogenase [NAD(P)+] (EC 1.1.1.71) [Homo sapiens CBR1; Mus musculus Cbr1]; glycerol dehydrogenase (NADP+) (EC 1.1.1.72); methylglyoxal reductase (NADH) (EC 1.1.1.78) [Saccharomyces cerevisiae S288C ADH1]
   note: natural substrates
   ids: KEGG R02260; MetaCyc 1.1.1.283-RXN; SABIO-RK 550,9214; BRENDA BR48480,BS139557
9. pyruvate + CoA + oxidized ferredoxin = acetyl-CoA + CO2 + reduced ferredoxin + 2 H+
   enzyme: pyruvate synthase (EC 1.2.7.1); 2-oxoacid oxidoreductase (ferredoxin) (EC 1.2.7.11); 3-methyl-2-oxobutanoate dehydrogenase (ferredoxin) (EC 1.2.7.7)
   note: natural substrates, generic, protein
   ids: KEGG R01196; MetaCyc PYRUFLAVREDUCT-RXN; BRENDA BR29433
10. (R)-lactate + 2 ferricytochrome c-553 = pyruvate + 2 ferrocytochrome c-553 + 2 H+
   enzyme: D-lactate dehydrogenase (cytochrome c-553) (EC 1.1.2.5)
   note: natural substrates, generic, protein
   ids: KEGG R00198; MetaCyc 1.1.2.5-RXN; BRENDA BR36727
11. acetyl-CoA + H2O + 2-oxoglutarate = (2R)-2-hydroxybutane-1,2,4-tricarboxylate + CoA
   enzyme: homocitrate synthase (EC 2.3.3.14) [Saccharomyces cerevisiae S288C LYS20, LYS21]
   note: natural substrates
   ids: KEGG R00271; MetaCyc HOMOCITRATE-SYNTHASE-RXN; SABIO-RK 532; BRENDA BR44122,BS321812
12. acetyl-CoA + H2O + 2-oxobutanoate = (R)-2-ethylmalate + CoA
   enzyme: 2-isopropylmalate synthase (EC 2.3.3.13) [Saccharomyces cerevisiae S288C LEU4, LEU9; Escherichia coli K-12 leuA; Arabidopsis thaliana IPMS1, IPMS2; Bacillus subtilis subsp. subtilis str. 168 leuA]; 2-ethylmalate synthase (EC 2.3.3.6)
   note: multi-step reaction; natural substrates, multi-step reaction
   ids: KEGG R00998; MetaCyc 2-ETHYLMALATE-SYNTHASE-RXN; SABIO-RK 543; BRENDA BR44128
13. acetyl-CoA + 3-methyl-2-oxobutanoate + H2O = (2S)-2-isopropylmalate + CoA
   enzyme: 2-isopropylmalate synthase (EC 2.3.3.13) [Saccharomyces cerevisiae S288C LEU4, LEU9; Escherichia coli K-12 leuA; Arabidopsis thaliana IPMS1, IPMS2; Bacillus subtilis subsp. subtilis str. 168 leuA]; methylthioalkylmalate synthase (EC 2.3.3.17) [Arabidopsis thaliana MAM1, MAM2, MAM3]
   note: natural substrates
   ids: KEGG R01213; MetaCyc 2-ISOPROPYLMALATESYN-RXN; SABIO-RK 545; BRENDA BR47381,BS353415,BS375022,BS438748
14. acetyl-CoA + glyoxylate + H2O = (S)-malate + CoA
   enzyme: malate synthase (EC 2.3.3.9) [Homo sapiens CLYBL; Mus musculus Clybl; Saccharomyces cerevisiae S288C MLS1, DAL7; Escherichia coli K-12 aceB, glcB; Arabidopsis thaliana MLS]; isocitrate lyase (EC 4.1.3.1) [Saccharomyces cerevisiae S288C ICL1; Escherichia coli K-12 aceA; Arabidopsis thaliana ICL]
   note: natural substrates
   ids: KEGG R00472; MetaCyc MALSYN-RXN; SABIO-RK 152; BRENDA BR47548,BS381320
15. acetyl-CoA + propanoate = acetate + propanoyl-CoA
   enzyme: propionate CoA-transferase (EC 2.8.3.1); glutaconate CoA-transferase (EC 2.8.3.12); 5-hydroxypentanoate CoA-transferase (EC 2.8.3.14); succinyl-CoA:acetate CoA-transferase (EC 2.8.3.18)
   note: natural substrates
   ids: KEGG R00928; MetaCyc PROPIONATE-COA-TRANSFERASE-RXN; SABIO-RK 170; BRENDA BR48124
16. pyruvate + ubiquinone + H2O = acetate + CO2 + ubiquinol
   enzyme: pyruvate dehydrogenase (quinone) (EC 1.2.5.1) [Escherichia coli K-12 poxB]
   note: previously called pyruvate:ferricytochrome-b1 oxidoreductase (ec 1.2.2.2)   ubiquinol is re-oxidized by ferricytochrome in respiratory chain; natural substrates
   ids: KEGG R03145; MetaCyc RXN-11496; BRENDA BR49235
17. (R)-S-lactoylglutathione = glutathione + 2-oxopropanal
   enzyme: lactoylglutathione lyase (EC 4.4.1.5) [Homo sapiens GLO1; Mus musculus Glo1; Saccharomyces cerevisiae S288C GLO1; Escherichia coli K-12 gloA; Arabidopsis thaliana DJ1D, GLX1, At1g67280, At1g08110]
   note: natural substrates
   ids: KEGG R02530; MetaCyc GLYOXI-RXN; SABIO-RK 177; BRENDA BR6441
18. ATP + acetyl-CoA + hydrogencarbonate = ADP + phosphate + malonyl-CoA
   enzyme: acetyl-CoA carboxylase (EC 6.4.1.2) [Homo sapiens ACACA, ACACB; Mus musculus Acaca, Acacb; Saccharomyces cerevisiae S288C ACC1, HFA1; Arabidopsis thaliana ACC1, ACC2]; propionyl-CoA carboxylase (EC 6.4.1.3) [Homo sapiens PCCA, PCCB; Mus musculus Pcca, Pccb; Bacillus subtilis subsp. subtilis str. 168 yqjD]; methylcrotonoyl-CoA carboxylase (EC 6.4.1.4) [Homo sapiens MCCC1, MCCC2; Mus musculus Mccc1, Mccc2; Arabidopsis thaliana MCCA, MCCB]
   note: two-step reaction (see R04385 + R04386); natural substrates
   ids: KEGG R00742; MetaCyc ACETYL-COA-CARBOXYLTRANSFER-RXN; SABIO-RK 542; BRENDA BR6444
19. ITP + oxaloacetate = IDP + phosphoenolpyruvate + CO2
   enzyme: phosphoenolpyruvate carboxykinase (GTP) (EC 4.1.1.32) [Homo sapiens PCK1, PCK2; Mus musculus Pck1, Pck2]; phosphoenolpyruvate carboxykinase (ATP) (EC 4.1.1.49) [Saccharomyces cerevisiae S288C PCK1; Escherichia coli K-12 pckA; Arabidopsis thaliana PCK1, PCK2; Bacillus subtilis subsp. subtilis str. 168 pckA]
   note: natural substrates
   ids: KEGG R00726; MetaCyc RXN-12481; SABIO-RK 583; BRENDA BS1402
20. methylglyoxal + NAD+ + H2O = pyruvate + NADH
   enzyme: aminobutyraldehyde dehydrogenase (EC 1.2.1.19) [Homo sapiens ALDH1A1, ALDH9A1, ALDH2; Mus musculus Aldh1a1, Aldh9a1, Aldh2; Escherichia coli K-12 patD, puuC; Arabidopsis thaliana ALDH10A8, ALDH10A9]; lactaldehyde dehydrogenase (EC 1.2.1.22) [Escherichia coli K-12 aldA]; 2-oxoaldehyde dehydrogenase (NAD+) (EC 1.2.1.23); aldehyde dehydrogenase (NAD+) (EC 1.2.1.3) [Homo sapiens ALDH1A1, ALDH1B1, ALDH3A2, ALDH3B2, ALDH7A1, ALDH9A1, ALDH2; Mus musculus Aldh1a1, Aldh1a7, Aldh1b1, Aldh3a2, Aldh3b2, Aldh3b3, Aldh7a1, Aldh9a1, Aldh2; Saccharomyces cerevisiae S288C ALD2, ALD3, HFD1; Arabidopsis thaliana ALDH22A1, ALDH2B4, ALDH2B7, ALDH2C4, ALDH3F1, ALDH3H1, ALDH3I1, ALDH7B4; Bacillus subtilis subsp. subtilis str. 168 ywdH, aldX, dhaS, aldY]; formaldehyde dehydrogenase (EC 1.2.1.46) [Homo sapiens ALDH9A1, ALDH2; Mus musculus Aldh9a1, Aldh2; Bacillus subtilis subsp. subtilis str. 168 yycR]; betaine-aldehyde dehydrogenase (EC 1.2.1.8) [Homo sapiens ALDH7A1; Mus musculus Aldh7a1; Escherichia coli K-12 betA, betB; Arabidopsis thaliana ALDH10A8, ALDH10A9; Bacillus subtilis subsp. subtilis str. 168 gbsA]
   note: natural substrates
   ids: KEGG R00203; MetaCyc METHYL-GLYOXAL-DEHYDROG-RXN; SABIO-RK 520; BRENDA BS189163
21. methylglyoxal + NADP+ + H2O = pyruvate + NADPH + H+
   enzyme: aminobutyraldehyde dehydrogenase (EC 1.2.1.19) [Homo sapiens ALDH1A1, ALDH9A1, ALDH2; Mus musculus Aldh1a1, Aldh9a1, Aldh2; Escherichia coli K-12 patD, puuC; Arabidopsis thaliana ALDH10A8, ALDH10A9]; 2-oxoaldehyde dehydrogenase (NAD+) (EC 1.2.1.23); 2-oxoaldehyde dehydrogenase (NADP+) (EC 1.2.1.49)
   note: natural substrates
   ids: KEGG R00205; MetaCyc RXN-8639; SABIO-RK 521; BRENDA BS189258
22. D-lactaldehyde + NAD+ + H2O = D-lactate + NADH + H+
   enzyme: lactaldehyde dehydrogenase (EC 1.2.1.22) [Escherichia coli K-12 aldA]; 2-oxoaldehyde dehydrogenase (NAD+) (EC 1.2.1.23); aldehyde dehydrogenase (NAD+) (EC 1.2.1.3) [Homo sapiens ALDH1A1, ALDH1B1, ALDH3A2, ALDH3B2, ALDH7A1, ALDH9A1, ALDH2; Mus musculus Aldh1a1, Aldh1a7, Aldh1b1, Aldh3a2, Aldh3b2, Aldh3b3, Aldh7a1, Aldh9a1, Aldh2; Saccharomyces cerevisiae S288C ALD2, ALD3, HFD1; Arabidopsis thaliana ALDH22A1, ALDH2B4, ALDH2B7, ALDH2C4, ALDH3F1, ALDH3H1, ALDH3I1, ALDH7B4; Bacillus subtilis subsp. subtilis str. 168 ywdH, aldX, dhaS, aldY]; no enzyme assigned
   note: natural substrates
   ids: KEGG R01735; MetaCyc LACTALDEHYDE-OXI-RXN; SABIO-RK 548; BRENDA BS189164
23. S-D-lactoylglutathione + H2O = glutathione + D-lactate
   enzyme: S-formylglutathione hydrolase (EC 3.1.2.12) [Homo sapiens ESD; Mus musculus Esd; Saccharomyces cerevisiae S288C YJL068C; Escherichia coli K-12 frmB, yeiG; Arabidopsis thaliana SFGH]; hydroxyacylglutathione hydrolase (EC 3.1.2.6) [Homo sapiens HAGH; Mus musculus Hagh; Saccharomyces cerevisiae S288C GLO2, GLO4; Escherichia coli K-12 gloC, gloB; Arabidopsis thaliana GLX2-2, GLX2-4, GLX2-1, At2g31350]; glutathione thiolesterase (EC 3.1.2.7)
   note: natural substrates
   ids: KEGG R01736; MetaCyc GLYOXII-RXN; SABIO-RK 10510,283,9752; BRENDA BS364477,BS382777,BS64591
24. (S)-lactate + 2 ferricytochrome c = pyruvate + 2 ferrocytochrome c + 2 H+
   enzyme: L-lactate dehydrogenase (cytochrome) (EC 1.1.2.3) [Saccharomyces cerevisiae S288C CYB2]
   note: natural substrates
   ids: KEGG R00196; SABIO-RK 188; BRENDA BR33683
25. (R)-lactate + 2 ferricytochrome c = pyruvate + 2 ferrocytochrome c + 2 H+
   enzyme: D-lactate dehydrogenase (cytochrome) (EC 1.1.2.4) [Saccharomyces cerevisiae S288C DLD1, DLD2, DLD3; Arabidopsis thaliana DLD]; D-lactate dehydrogenase (quinone) (EC 1.1.5.12) [Escherichia coli K-12 dld]
   note: natural substrates, protein
   ids: KEGG R00197; BRENDA BR36726
26. ethanol + 2 ferricytochrome c = ethanal + 2 ferrocytochrome c
   enzyme: alcohol dehydrogenase (cytochrome c) (EC 1.1.2.8); 1-butanol dehydrogenase (cytochrome c) (EC 1.1.2.9)
   note: natural substrates, protein
   ids: KEGG R05198; BRENDA BS424803
27. protein N6-(dihydrolipoyl)lysine + NAD+ = protein N6-(lipoyl)lysine + NADH + H+
   enzyme: dihydrolipoyl dehydrogenase (EC 1.8.1.4) [Homo sapiens DLD; Mus musculus Dld; Saccharomyces cerevisiae S288C LPD1; Escherichia coli K-12 lpdA; Arabidopsis thaliana LPD1, LPD2; Bacillus subtilis subsp. subtilis str. 168 pdhD, bfmBC, acoL]
   note: a part step of glycine cleavage system (see R01221, R03425+R04125+R03815); Oxo-acid dehydrogenase complexes, dihydrolipoyl dehydrogenase; general reaction (see R03815 and R07618); natural substrates, multi-step reaction
   ids: KEGG R03815,R07618,R08550; MetaCyc 1.8.1.4-RXN; SABIO-RK 9140; BRENDA BR36970
28. acetyl-CoA + enzyme N6-(dihydrolipoyl)lysine = CoA + enzyme N6-(S-acetyldihydrolipoyl)lysine
   enzyme: dihydrolipoyllysine-residue acetyltransferase (EC 2.3.1.12) [Homo sapiens DLAT; Mus musculus Dlat; Saccharomyces cerevisiae S288C LAT1; Escherichia coli K-12 aceF; Arabidopsis thaliana LTA3, At3g13930, At1g54220, LTA2, EMB3003; Bacillus subtilis subsp. subtilis str. 168 acoC, pdhC]
   note: pyruvate dehydrogenase complex:dihydrolipoyllysine-residue acetyltransferase   a part of multi-step reaction (see R00209, R01699+R02569+R07618)   following after R01699; natural substrates, protein
   ids: KEGG R02569; BRENDA BR43982
29. succinate + a quinone = fumarate + a quinol
   enzyme: succinate dehydrogenase (EC 1.3.5.1) [Homo sapiens SDHA, SDHB; Mus musculus Sdha, Sdhb; Saccharomyces cerevisiae S288C SDH1, SDH2, YJL045W; Escherichia coli K-12 frdA, frdB, sdhA, sdhB; Arabidopsis thaliana SDH1-1, SDH1-2, SDH2-1, SDH2-2, SDH2-3; Bacillus subtilis subsp. subtilis str. 168 sdhA, sdhB]
   note: electron transport complex II; natural substrates, multi-step reaction
   ids: KEGG R02164; BRENDA BR49374
30. Orthophosphate + Oxaloacetate <=> H2O + Phosphoenolpyruvate + CO2
   enzyme: phosphoenolpyruvate carboxylase (EC 4.1.1.31) [Escherichia coli K-12 ppc; Arabidopsis thaliana PPC1, PPC2, PPC3, PPC4]
   note: natural substrates
   ids: KEGG R00345; SABIO-RK 150; BRENDA BS1399
31. ethanol + 2 oxidized cytochrome cL = acetaldehyde + 2 reduced cytochrome cL
   enzyme: methanol dehydrogenase (cytochrome c) (EC 1.1.2.7)
   note: natural substrates, protein
   ids: KEGG R09127; BRENDA BS449899
32. 2-oxo-n-pentanoate + acetyl-CoA + H2O = 2-hydroxy-2-propylsuccinic acid + CoA
   enzyme:  (EC 4.1.3); 2-isopropylmalate synthase (EC 2.3.3.13) [Saccharomyces cerevisiae S288C LEU4, LEU9; Escherichia coli K-12 leuA; Arabidopsis thaliana IPMS1, IPMS2; Bacillus subtilis subsp. subtilis str. 168 leuA]
   note: natural substrates
   ids: KEGG R05063; SABIO-RK 9669; BRENDA BS353416
33. PQQ + Acetaldehyde + H2O <=> PQQH2 + Acetate
   enzyme: alcohol dehydrogenase (cytochrome c) (EC 1.1.2.8); aldehyde dehydrogenase (quinone) (EC 1.2.5.2)
   note: natural substrates
   ids: KEGG R01019; SABIO-RK 1308
34. Nucleoside triphosphate + Pyruvate <=> NDP + Phosphoenolpyruvate
   enzyme: pyruvate kinase (EC 2.7.1.40) [Homo sapiens PKM, PKLR; Mus musculus Pkm, Pklr; Saccharomyces cerevisiae S288C CDC19, PYK2; Escherichia coli K-12 pykF, pykA; Arabidopsis thaliana At4g26390, PKP1, PKP2, PKP3, PKP4; Bacillus subtilis subsp. subtilis str. 168 pyk]
   note: natural substrates
   ids: KEGG R02320
35. 2-(alpha-Hydroxyethyl)thiamine diphosphate + Enzyme N6-(lipoyl)lysine <=> [Dihydrolipoyllysine-residue acetyltransferase] S-acetyldihydrolipoyllysine + Thiamin diphosphate
   enzyme: pyruvate dehydrogenase (acetyl-transferring) (EC 1.2.4.1) [Homo sapiens PDHA2, PDHA1, PDHB; Mus musculus Pdha2, Pdha1, Pdhb; Saccharomyces cerevisiae S288C PDA1, PDB1; Escherichia coli K-12 aceE; Arabidopsis thaliana E1 ALPHA, IAR4, PDH-E1 ALPHA, PDH2, PDH-E1 BETA, E1-BETA-2; Bacillus subtilis subsp. subtilis str. 168 pdhA, pdhB]
   note: 2-oxoglutarate dehydrogenase complex: pyruvate dehydrogenase (see R01699)   second step of two-step reaction (R01699 or R00014+R03270)   following after R00014; natural substrates, multi-step reaction, protein
   ids: KEGG R03270
36. oxaloacetate = pyruvate + CO2
   enzyme: oxaloacetate decarboxylase (EC 4.1.1.112) [Homo sapiens FAHD1; Mus musculus Fahd1; Saccharomyces cerevisiae S288C YER010C; Escherichia coli K-12 eda; Arabidopsis thaliana At3g02770, At5g16450, At5g56260; Bacillus subtilis subsp. subtilis str. 168 yisK]; phosphoenolpyruvate carboxykinase (GTP) (EC 4.1.1.32) [Homo sapiens PCK1, PCK2; Mus musculus Pck1, Pck2]; 4-hydroxy-2-oxoheptanedioate aldolase (EC 4.1.2.52); 4-Hydroxy-2-oxoglutarate aldolase (EC 4.1.3.16) [Homo sapiens HOGA1; Mus musculus Hoga1]; 4-hydroxy-4-methyl-2-oxoglutarate aldolase (EC 4.1.3.17) [Saccharomyces cerevisiae S288C YER010C; Arabidopsis thaliana At3g02770, At5g16450, At5g56260]; 4-hydroxy-2-oxovalerate aldolase (EC 4.1.3.39) [Escherichia coli K-12 mhpE]; (4S)-4-hydroxy-2-oxoglutarate aldolase (EC 4.1.3.42) [Escherichia coli K-12 eda]; 4-hydroxy-2-oxohexanoate aldolase (EC 4.1.3.43); cystathionine gamma-lyase (EC 4.4.1.1) [Homo sapiens CTH; Mus musculus Cth; Saccharomyces cerevisiae S288C CYS3; Arabidopsis thaliana DES1; Bacillus subtilis subsp. subtilis str. 168 mccB]; oxaloacetate decarboxylase (Na+ extruding) (EC 7.2.4.2); malate dehydrogenase (oxaloacetate-decarboxylating) (EC 1.1.1.38) [Homo sapiens ME2; Mus musculus Me2; Saccharomyces cerevisiae S288C MAE1; Escherichia coli K-12 maeA; Bacillus subtilis subsp. subtilis str. 168 mleA, maeA, malS]; malate dehydrogenase (oxaloacetate-decarboxylating) (NADP+) (EC 1.1.1.40) [Homo sapiens ME3, ME1; Mus musculus Me3, Me1; Escherichia coli K-12 maeB; Arabidopsis thaliana NADP-ME1, NADP-ME2, NADP-ME3, NADP-ME4; Bacillus subtilis subsp. subtilis str. 168 ytsJ]
   note: natural substrates
   ids: KEGG R00217; MetaCyc OXALODECARB-RXN; SABIO-RK 149; BRENDA BR289
37. GTP + oxaloacetate = GDP + phosphoenolpyruvate + CO2
   enzyme: phosphoenolpyruvate carboxykinase (GTP) (EC 4.1.1.32) [Homo sapiens PCK1, PCK2; Mus musculus Pck1, Pck2]; phosphoenolpyruvate carboxykinase (ATP) (EC 4.1.1.49) [Saccharomyces cerevisiae S288C PCK1; Escherichia coli K-12 pckA; Arabidopsis thaliana PCK1, PCK2; Bacillus subtilis subsp. subtilis str. 168 pckA]
   note: natural substrates
   ids: KEGG R00431; MetaCyc 4.1.1.32-RXN; SABIO-RK 106; BRENDA BR291
38. ATP + oxaloacetate = ADP + phosphoenolpyruvate + CO2
   enzyme: phosphoenolpyruvate carboxylase (EC 4.1.1.31) [Escherichia coli K-12 ppc; Arabidopsis thaliana PPC1, PPC2, PPC3, PPC4]; phosphoenolpyruvate carboxykinase (diphosphate) (EC 4.1.1.38); phosphoenolpyruvate carboxykinase (ATP) (EC 4.1.1.49) [Saccharomyces cerevisiae S288C PCK1; Escherichia coli K-12 pckA; Arabidopsis thaliana PCK1, PCK2; Bacillus subtilis subsp. subtilis str. 168 pckA]
   note: natural substrates
   ids: KEGG R00341; MetaCyc PEPCARBOXYKIN-RXN; SABIO-RK 151; BRENDA BR308
39. diphosphate + oxaloacetate = phosphate + phosphoenolpyruvate + CO2
   enzyme: phosphoenolpyruvate carboxykinase (diphosphate) (EC 4.1.1.38)
   note: natural substrates
   ids: KEGG R00346; MetaCyc 4.1.1.38-RXN; BRENDA BR3359
40. (S)-lactate + oxaloacetate = pyruvate + malate
   enzyme: lactate-malate transhydrogenase (EC 1.1.99.7)
   note: natural substrates
   ids: KEGG R01447; MetaCyc LACTATE-MALATE-TRANSHYDROGENASE-RXN; BRENDA BR29380,BS451175
41. pyruvate + phosphate + O2 = acetyl phosphate + CO2 + H2O2
   enzyme: pyruvate oxidase (EC 1.2.3.3)
   note: natural substrates
   ids: KEGG R00207; MetaCyc 1.2.3.3-RXN; SABIO-RK 167; BRENDA BR36789
42. pyruvate + CoA + O2 = acetyl-CoA + CO2 + H2O2
   enzyme: pyruvate oxidase (CoA-acetylating) (EC 1.2.3.6)
   note: natural substrates
   ids: KEGG R00211; MetaCyc PYRUVATE-OXIDASE-COA-ACETYLATING-RXN; BRENDA BR36790
43. ATP + pyruvate = ADP + phosphoenolpyruvate
   enzyme: pyruvate kinase (EC 2.7.1.40) [Homo sapiens PKM, PKLR; Mus musculus Pkm, Pklr; Saccharomyces cerevisiae S288C CDC19, PYK2; Escherichia coli K-12 pykF, pykA; Arabidopsis thaliana At4g26390, PKP1, PKP2, PKP3, PKP4; Bacillus subtilis subsp. subtilis str. 168 pyk]
   note: natural substrates
   ids: KEGG R00200; MetaCyc PEPDEPHOS-RXN; SABIO-RK 9; BRENDA BR47778

Pathway: Pyruvate metabolism (KEGG pathway; reactions matched in BKMS-react)